Ascorbate and aldarate metabolism in Pseudomonas aeruginosa UCBPP-PA14
Subsystem of Pseudomonas aeruginosa PA14 (BioModels MODEL2205090001), a genome-scale metabolic model of Pseudomonas aeruginosa UCBPP-PA14. It holds 1 reaction and 2 genes.
The model assigns no subsystems; reactions are grouped by the KEGG pathway of their KEGG reaction, so a group may be only a fragment of its pathway.

- H2O + 2 NAD+ + UDPglucose -> 3 H+ + 2 NADH + UDPglucuronate in the cytosol. UDPglucose 6-dehydrogenase (EC 1.1.1.22), encoded by PA14_18300 or PA14_38360. Rhea 23596, 23597; KEGG R00286; MetaNetX MNXR141783.